Pathway figure: Sepsis-induced myocardial injury
Paper: Research status and advances in dexmedetomidine for sepsis-induced multiple organ dysfunction syndrome (Review). Ming-Wei Liu, et al. Int J Mol Med. 2025 Jun;55(6). PMC12045470, F6
Possible Homo sapiens genes, matched automatically to the figure's text: NLRP3, NOX4, NCOA4, GPX4, TLR4, HMGB1

Caption: Mechanisms of sepsis-induced myocardial injury. LPS regulate cardiomyocyte inflammation by modulating the MAPK/NF-κB, MGB1/TLR4/NF-κB, and P13K/Akt/NF-κB signaling pathways; regulate liver cell oxidative stress and ferroptosis by modulating the Nrf2/HO-1 signaling pathways; regulate cardiomyocyte pyroptosis by modulating the NLRP3/caspase-1 signaling pathways; and regulate cardiomyocyte oxidative stress by modulating the Nrf2/HO-1, P13K/Akt, and NOX4 signaling pathways. In addition, LPS-induced inflammatory mediators can lead to calcium influx, and calcium overload in myocardial cells exacerbates sepsis-induced cardiac injury. LPS, lipopolysaccharide; TLR4, Toll-like receptor 4; MyD88, Myeloid differentiation factor 88; NLRP3, NOD-like receptor family pyrin domain containing 3; PI3K, phosphatidylinositol 3-kinase; Akt, protein kinase B; NOX4, NADPH oxidase 4; HO-1, heme oxygenase 1; ASC, apoptosis-associated speck-like protein; NCOA4, nuclear receptor coactivator 4; GSH, glutathione; GPX4, glutathione peroxidase 4; MAPK, mitogen-activated protein kinase; ROS, reactive oxygen species
